# Transferred to 1.14.14.29
EC 1.14.13.100
Class: Oxidoreductases > Acting on paired donors, with incorporation or reduction of molecular oxygen > With NADH or NADPH as one donor, and incorporation of one atom of oxygen into the other donor

Reactions in KEGG
  Cholest-5-ene-3beta,26-diol + [Reduced NADPH---hemoprotein reductase] + Oxygen <=> 7alpha,27-Dihydroxycholesterol + [Oxidized NADPH---hemoprotein reductase] + H2O (R07372)

Comment
  Transferred entry: 25/26-hydroxycholesterol 7alpha-hydroxylase. Now classified as EC 1.14.14.29, 25/26-hydroxycholesterol 7alpha-hydroxylase

History
  EC 1.14.13.100 created 2005, modified 2013 (EC 1.14.13.60 created 1999, incorporated 2013), deleted 2016
